Probable palmitoyltransferase ZDHHC21 (gene ZDHHC21, UniProt A2VDT6, BMDBP00249)

Organism: Bos taurus
Type: enzyme
EC: 2.3.1.225
General function: Involved in zinc ion binding
Specific function: Palmitoylates sex steroid hormone receptors, including ESR1, PGR and AR, thereby regulating their targeting to the plasma membrane. This affects rapid intracellular signaling by sex hormones via ERK and AKT kinases and the generation of cAMP, but does not affect that mediated by their nuclear receptor (By similarity).

Associated metabolites
Palmityl-CoA